# DDF1 regulon

Organism: Arabidopsis thaliana
Source: ATRM (Arabidopsis Transcriptional Regulatory Map)

Activated targets (3):
- GA2OX7 (AT1G50960), gibberellin 2-oxidase 7: PMID 19043067, 18643985
- COR15A (AT2G42540), cold-regulated 15a: PMID 18643985
- RGL3 (AT5G17490), RGA-like protein 3: PMID 18643985

Repressed targets (1):
- LTI78 (AT5G52310), low-temperature-responsive protein 78 (LTI78) / desiccation-responsive protein 29A (RD29A): PMID 14871311, 18643985

Regulator gene: AT1G12610, Integrase-type DNA-binding superfamily protein
